Automatic matches of the figure's words to Mus musculus gene names (unchecked): Eif2a, Traf3, Irf3, Irf7, Ifna

Caption: Proposed inositol-requiring protein 1 alpha (IRE1α)-dependent mechanism of type I interferon induction upon proteasome impairment. Proteasome impairment due to pharmacological inhibition by bortezomib leads to accumulation of ubiquitinated proteins in cytosol and abrogated retro-translocation of defective proteins from endoplasmic reticulum (ER). As a consequence, misfolded or damaged proteins accumulate in ER causing dissociation of BIP from the ER stressors: IRE1α and protein kinase R like endoplasmic reticulum kinase (PERK) and activation of their downstream pathways. Upon induction, PERK oligomerizes and transphosphorylases itself and subsequently facilitates phosphorylation of eukaryotic initiation factor 2α (eIF2α), what globally diminishes protein translation. At the same time, messenger RNA (mRNA) of the transcription factor ATF4, which has an inhibitory upstream short open reading frame, is preferentially translated when eIF2α is phosphorylated and stimulates the production of C/EBP homologous protein 10 (CHOP). CHOP controls induction of proteins involved in autophagy and apoptosis but it is also involved in transcriptional regulation of Il-6 expression. ER-stress also leads to an induction of IRE1α, which then activates its kinase and endoribonuclease domains. The oligomerized protein cleaves a 26-bp long fragment in the Xbp1mRNA, which gives rise to a spliced form of XBP1 that translocates into the nucleus and activates transcription of its target genes, including Il-6. In addition to Xbp1 splicing, IRE1 non-specifically degrades mRNAs in a process named regulated IRE1-dependent decay of mRNA (RIDD). The small RNAs generated by the RIDD pathway may be recognized by the pattern recognition receptor RIG-I and trigger TBK1-IRF3-dependent induction of type I interferons.
Paper: Molecular Insight Into the IRE1α-Mediated Type I Interferon Response Induced by Proteasome Impairment in Myeloid Cells of the Brain. Maja Studencka-Turski, et al. Front Immunol. 2019;10:2900. PMC6932173, F6
Pathway figure: Proposed inositol-requiring protein 1 alpha (IRE1A)-dependent mechanism of type I interferon induction upon proteasome impairment
